Cerebellar hypoplasia, epilepsy, and global developmental delay
KEGG disease H02431
Category: Congenital malformation

Cerebellar hypoplasia, epilepsy, and global developmental delay (CHEGDD) is an early-onset autosomal recessive neurological disease. CHEGDD is characterized by severe global developmental delay, intellectual disability, language delay, cerebellar atrophy, and seizures. It has been reported that loss-of-function mutations in the OXR1 gene are associated with this disease.

[Genes]
  OXR1 (oxidation resistance 1)

[Classification]
  Human diseases in ICD-11 classification > 20 Developmental anomalies > Multiple developmental anomalies or syndromes > LD20  Syndromes with central nervous system anomalies as a major feature

[Cross-references]
  ICD-11: LD20.0Y
  OMIM: 213000

[References]
  Oliver PL et al. Oxr1 is essential for protection against oxidative stress-induced neurodegeneration. PLoS Genet 7:e1002338 (2011) doi:10.1371/journal.pgen.1002338
  Wang J et al. Loss of Oxidation Resistance 1, OXR1, Is Associated with an Autosomal-Recessive Neurological Disease with Cerebellar Atrophy and Lysosomal Dysfunction. Am J Hum Genet 105:1237-1253 (2019) doi:10.1016/j.ajhg.2019.11.002
